ASAP2: innate immunity interactions
Curated in InnateDB. Organism: Homo sapiens.

- ASAP2 interacts with POLR2F (transcriptional regulation; ASAP2 dna). chromatin immunoprecipitation assay, lymphocyte, Burkitt lymphoma cell line, PMID 23994473
- PLCG1 interacts with ASAP2 (physical association; ASAP2 dna). pull down, epithelial cell, embryonic kidney cell line, PMID 17474147; peptide array, PMID 17474147